Pathway: oxalate degradation
Organism: Escherichia coli O17:K52:H18 (strain UMN026 / ExPEC)

Class: Metabolic intermediate degradation

Sub-pathway: CO(2) and formate from oxalate
Step 1 of 2: Formyl-CoA:oxalate CoA-transferase, gene frc (ECUMN_2703), UniProt B7N5X4, EC 2.8.3.16
  formyl-CoA + oxalate = oxalyl-CoA + formate [RHEA:16545]
  Evidence for the pathway: by sequence model
